Air Pollutants (part 20 of 72)
Homo sapiens, Comparative Toxicogenomics Database, MeSH D000393

- [Air Pollutants results in increased abundance of Particulate Matter analog] which results in decreased expression of ETV2 mRNA (PMID 38156290)
- [Air Pollutants results in increased abundance of Particulate Matter] which results in decreased expression of ETV2 mRNA (PMID 38156290)
- [Air Pollutants results in increased abundance of Particulate Matter analog] which results in increased expression of ETV4 mRNA (PMID 38156290)
- [Air Pollutants results in increased abundance of Particulate Matter] which results in increased expression of ETV4 mRNA (PMID 38156290)
- [Air Pollutants results in increased abundance of Ozone] which results in increased expression of ETV5 mRNA (PMID 26035830)
- [Air Pollutants results in increased abundance of Particulate Matter analog] which results in increased expression of ETV5 mRNA (PMID 38156290)
- [Air Pollutants results in increased abundance of Particulate Matter] which results in increased expression of ETV5 mRNA (PMID 38156290)
- [Air Pollutants results in increased abundance of Particulate Matter] which results in decreased expression of ETV7 mRNA (PMID 38156290)
- [Air Pollutants results in increased abundance of Particulate Matter] which results in decreased expression of EVA1A mRNA (PMID 37586242)
- [Air Pollutants results in increased abundance of Particulate Matter] which results in decreased expression of EVA1C mRNA (PMID 38156290)
- [Air Pollutants results in increased abundance of Particulate Matter] which results in increased expression of EVC2 mRNA (PMID 38156290)
- [Air Pollutants results in increased abundance of Ozone] which affects the expression of EVI2A mRNA (PMID 35430440)
- [Air Pollutants results in increased abundance of Ozone] which affects the expression of EVI2B mRNA (PMID 35430440)
- [Air Pollutants results in increased abundance of Ozone] which affects the expression of EVI5 mRNA (PMID 35430440)
- [Air Pollutants results in increased abundance of Ozone] which affects the expression of EVL mRNA (PMID 35430440)
- [Air Pollutants results in increased abundance of Particulate Matter] which results in increased expression of EVL mRNA (PMID 37586242)
- [Smoke results in increased abundance of Air Pollutants] which results in increased expression of EVL mRNA (PMID 38245732)
- [Air Pollutants results in increased abundance of [Acrolein co-treated with methacrylaldehyde co-treated with alpha-pinene co-treated with Ozone]] which results in increased oxidation of EVPL mRNA (PMID 32699268)
- [Air Pollutants results in increased abundance of Particulate Matter] which results in increased expression of EVPL mRNA (PMID 37586242)
- [Air Pollutants results in increased abundance of Particulate Matter] which results in increased expression of EVX1 mRNA (PMID 37586242)
- [Air Pollutants results in increased abundance of [Acrolein co-treated with methacrylaldehyde co-treated with alpha-pinene co-treated with Ozone]] which results in decreased expression of EWSR1 mRNA (PMID 32699268)
- [Smoke results in increased abundance of Air Pollutants] which results in increased expression of EWSR1 mRNA (PMID 38245732)
- [Air Pollutants results in increased abundance of Ozone] which affects the expression of EXD2 mRNA (PMID 35430440)
- [Air Pollutants results in increased abundance of [Acrolein co-treated with methacrylaldehyde co-treated with alpha-pinene co-treated with Ozone]] which results in increased oxidation of EXO1 mRNA (PMID 32699268)
- [Air Pollutants results in increased abundance of Particulate Matter] which results in decreased expression of EXOC1 mRNA (PMID 37586242)
- [Air Pollutants results in increased abundance of [Acrolein co-treated with methacrylaldehyde co-treated with alpha-pinene co-treated with Ozone]] which results in increased oxidation of EXOC3 mRNA (PMID 32699268)
- [Air Pollutants results in increased abundance of Ozone] which affects the expression of EXOC3 mRNA (PMID 35430440)
- [Air Pollutants results in increased abundance of Particulate Matter] which results in increased expression of EXOC3L4 mRNA (PMID 37586242)
- [Air Pollutants results in increased abundance of [Acrolein co-treated with methacrylaldehyde co-treated with alpha-pinene co-treated with Ozone]] which results in increased oxidation of EXOC4 mRNA (PMID 32699268)
- [Air Pollutants results in increased abundance of Ozone] which affects the expression of EXOC4 mRNA (PMID 35430440)
- [Air Pollutants results in increased abundance of Particulate Matter] which results in increased expression of EXOC4 mRNA (PMID 37586242)
- [Air Pollutants results in increased abundance of Particulate Matter] which results in decreased expression of EXOC5 mRNA (PMID 37586242)
- [Air Pollutants results in increased abundance of Particulate Matter] which results in decreased expression of EXOC8 mRNA (PMID 37586242)
- [Air Pollutants results in increased abundance of Ozone] which affects the expression of EXOSC1 mRNA (PMID 35430440)
- [Air Pollutants results in increased abundance of Ozone] which affects the expression of EXOSC2 mRNA (PMID 35430440)
- [Air Pollutants results in increased abundance of Ozone] which affects the expression of EXOSC3 mRNA (PMID 35430440)
- [Air Pollutants results in increased abundance of [Acrolein co-treated with methacrylaldehyde co-treated with alpha-pinene co-treated with Ozone]] which results in increased oxidation of EXOSC5 mRNA (PMID 32699268)
- [Air Pollutants results in increased abundance of Ozone] which affects the expression of EXOSC8 mRNA (PMID 35430440)
- [Air Pollutants results in increased abundance of Particulate Matter] which results in increased expression of EXPH5 mRNA (PMID 38156290)
- [Air Pollutants results in increased abundance of Ozone] which affects the methylation of EXT1 gene (PMID 35835166)
- [Air Pollutants results in increased abundance of Particulate Matter] which results in decreased expression of EXT1 mRNA (PMID 37586242)
- [Air Pollutants results in increased abundance of Particulate Matter] which results in decreased expression of EXT2 mRNA (PMID 37586242)
- [Smoke results in increased abundance of Air Pollutants] which results in decreased expression of EXT2 mRNA (PMID 38245732)
- [Air Pollutants results in increased abundance of Particulate Matter] which results in decreased expression of EXTL2 mRNA (PMID 37586242)
- [Air Pollutants results in increased abundance of Ozone] which affects the expression of EXTL3 mRNA (PMID 35430440)
- [Air Pollutants results in increased abundance of [Acrolein co-treated with methacrylaldehyde co-treated with alpha-pinene co-treated with Ozone]] which affects the expression of EYA1 mRNA (PMID 32699268)
- [Air Pollutants results in increased abundance of Particulate Matter analog] which results in decreased expression of EYA1 mRNA (PMID 38156290)
- [Air Pollutants results in increased abundance of Particulate Matter] which results in decreased expression of EYA1 mRNA (PMID 38156290)
- [Air Pollutants results in increased abundance of Particulate Matter] which results in decreased expression of EZH2 mRNA (PMID 37586242)
- [Air Pollutants results in increased abundance of [Acrolein co-treated with methacrylaldehyde co-treated with alpha-pinene co-treated with Ozone]] which results in increased oxidation of EZR mRNA (PMID 32699268)
- [[Vehicle Emissions results in increased abundance of Air Pollutants] which results in increased abundance of Carbon Monoxide] which results in decreased expression of EZR protein (PMID 37141245)
- [[Vehicle Emissions results in increased abundance of Air Pollutants] which results in increased abundance of Nitrogen Dioxide] which results in decreased expression of EZR protein (PMID 37141245)
- [[Vehicle Emissions results in increased abundance of Air Pollutants] which results in increased abundance of Particulate Matter] which results in decreased expression of EZR protein (PMID 37141245)
- [[Vehicle Emissions results in increased abundance of Air Pollutants] which results in increased abundance of Soot] which results in decreased expression of EZR protein (PMID 37141245)
- [Air Pollutants results in increased abundance of [Acrolein co-treated with methacrylaldehyde co-treated with alpha-pinene co-treated with Ozone]] which results in increased expression of F11R mRNA (PMID 32699268)
- [Air Pollutants results in increased abundance of Particulate Matter analog] which results in decreased expression of F2R mRNA (PMID 38156290)
- [Air Pollutants results in increased abundance of Particulate Matter] which results in decreased expression of F2R mRNA (PMID 37586242, 38156290)
- [Air Pollutants results in increased abundance of Particulate Matter] which results in decreased methylation of F3 promoter (PMID 24385016)
- [Air Pollutants results in increased abundance of Soot] which results in decreased methylation of F3 promoter (PMID 24385016)
- diphenyleneiodonium inhibits the reaction [Air Pollutants results in increased expression of F3 mRNA] (PMID 24752501)
- NOX4 protein promotes the reaction [Air Pollutants results in increased expression of F3 mRNA] (PMID 24752501)
- [Air Pollutants results in increased abundance of Particulate Matter] which results in increased expression of F7 mRNA (PMID 37586242)
- [Air Pollutants results in increased abundance of Particulate Matter] which results in decreased expression of F8 mRNA (PMID 37586242)
- [Air Pollutants results in increased abundance of Ozone] which affects the expression of F8A2 mRNA (PMID 35430440)
- [Air Pollutants results in increased abundance of Ozone] which affects the expression of F8A3 mRNA (PMID 35430440)
- [Air Pollutants results in increased abundance of Particulate Matter] which results in decreased expression of FAAP100 mRNA (PMID 38156290)
- [Air Pollutants results in increased abundance of Nitrogen Dioxide] which affects the methylation of FAAP20 gene (PMID 29935799)
- [Air Pollutants results in increased abundance of Ozone] which affects the expression of FAAP20 mRNA (PMID 35430440)
- [Air Pollutants results in increased abundance of Particulate Matter] which results in decreased expression of FABP3 mRNA (PMID 38156290)
- [Air Pollutants results in increased abundance of Particulate Matter analog] which results in increased expression of FABP5 mRNA (PMID 38156290)
- [Air Pollutants results in increased abundance of Particulate Matter] which results in decreased expression of FADD mRNA (PMID 37586242)
- [Air Pollutants results in increased abundance of Ozone] which affects the expression of FADS1 mRNA (PMID 35430440)
- [Air Pollutants results in increased abundance of Particulate Matter analog] which results in decreased expression of FADS2 mRNA (PMID 38156290)
- [Air Pollutants results in increased abundance of Particulate Matter] which results in decreased expression of FADS2 mRNA (PMID 38156290)
- [Smoke results in increased abundance of Air Pollutants] which results in increased expression of FADS2 mRNA (PMID 38245732)
- [Air Pollutants results in increased abundance of [Acrolein co-treated with methacrylaldehyde co-treated with alpha-pinene co-treated with Ozone]] which results in increased oxidation of FAH mRNA (PMID 32699268)
- [Air Pollutants results in increased abundance of Particulate Matter] which results in increased expression of FAH mRNA (PMID 38156290)
- [Air Pollutants results in increased abundance of Particulate Matter] which results in decreased expression of FAHD1 mRNA (PMID 37586242)
- [[Coal results in increased abundance of Smoke] which results in increased abundance of Air Pollutants] which results in decreased expression of FAHD1 mRNA (PMID 26468118)
- [Air Pollutants results in increased abundance of Particulate Matter] which results in decreased expression of FAIM mRNA (PMID 37586242)
- [Air Pollutants results in increased abundance of Particulate Matter] which results in decreased expression of FAM102B mRNA (PMID 37586242)
- [Air Pollutants results in increased abundance of Particulate Matter] which results in decreased expression of FAM104A mRNA (PMID 37586242)
- [Air Pollutants results in increased abundance of Particulate Matter] which results in increased expression of FAM104A mRNA (PMID 38200189)
- [Air Pollutants results in increased abundance of Particulate Matter analog] which results in decreased expression of FAM107A mRNA (PMID 38156290)
- [Air Pollutants results in increased abundance of Particulate Matter] which results in decreased expression of FAM107A mRNA (PMID 38156290)
- [Air Pollutants results in increased abundance of Particulate Matter] which results in decreased expression of FAM110A mRNA (PMID 38156290)
- [Air Pollutants results in increased abundance of Particulate Matter analog] which results in increased expression of FAM110B mRNA (PMID 38156290)
- [Air Pollutants results in increased abundance of Particulate Matter] which results in increased expression of FAM110B mRNA (PMID 38156290)
- [Air Pollutants results in increased abundance of Particulate Matter analog] which results in increased expression of FAM110C mRNA (PMID 38156290)
- [Air Pollutants results in increased abundance of Particulate Matter] which results in increased expression of FAM110C mRNA (PMID 38156290)
- [Air Pollutants results in increased abundance of Particulate Matter] which results in decreased expression of FAM111A-DT mRNA (PMID 37586242, 38156290)
- [Air Pollutants results in increased abundance of Nitrogen Oxides] which affects the methylation of FAM111B gene (PMID 34941772)
- [Air Pollutants results in increased abundance of Particulate Matter] which results in decreased expression of FAM111B mRNA (PMID 38156290)
- [Air Pollutants results in increased abundance of [Acrolein co-treated with methacrylaldehyde co-treated with alpha-pinene co-treated with Ozone]] which results in increased expression of FAM114A1 mRNA (PMID 32699268)
- [Air Pollutants results in increased abundance of Particulate Matter] which results in decreased expression of FAM114A1 mRNA (PMID 37586242)
- [Air Pollutants results in increased abundance of Particulate Matter] which results in decreased expression of FAM114A2 mRNA (PMID 37586242)
- [Air Pollutants results in increased abundance of Particulate Matter] which results in increased expression of FAM118A mRNA (PMID 37586242)
- [Air Pollutants results in increased abundance of Ozone] which affects the expression of FAM120A mRNA (PMID 35430440)
- [Air Pollutants results in increased abundance of Ozone] which affects the expression of FAM120AOS mRNA (PMID 35430440)
- [Air Pollutants results in increased abundance of Particulate Matter] which results in increased expression of FAM120AOS mRNA (PMID 38156290)
- [Air Pollutants results in increased abundance of Particulate Matter analog] which results in decreased expression of FAM124A mRNA (PMID 38156290)
- [Air Pollutants results in increased abundance of Particulate Matter] which results in decreased expression of FAM124A mRNA (PMID 38156290)
- [Air Pollutants results in increased abundance of Nitrogen Dioxide] which affects the methylation of FAM124B gene (PMID 29935799)
- [Air Pollutants results in increased abundance of Particulate Matter] which affects the methylation of FAM124B gene (PMID 29935799)
- [Air Pollutants results in increased abundance of Ozone] which affects the expression of FAM131A mRNA (PMID 35430440)
- [Air Pollutants results in increased abundance of Particulate Matter] which results in decreased expression of FAM131C mRNA (PMID 38200189)
- [Air Pollutants results in increased abundance of [Acrolein co-treated with methacrylaldehyde co-treated with alpha-pinene co-treated with Ozone]] which results in increased oxidation of FAM133B mRNA (PMID 32699268)
- [Air Pollutants results in increased abundance of Particulate Matter] which results in decreased expression of FAM13A mRNA (PMID 38156290)
- [Air Pollutants results in increased abundance of Particulate Matter] which results in decreased expression of FAM13B mRNA (PMID 37586242)
- [Air Pollutants results in increased abundance of Ozone] which affects the expression of FAM156A mRNA (PMID 35430440)
- [Smoke results in increased abundance of Air Pollutants] which results in increased expression of FAM161A mRNA (PMID 38245732)
- [Air Pollutants results in increased abundance of Particulate Matter] which results in decreased expression of FAM162B mRNA (PMID 37586242)
- [Air Pollutants results in increased abundance of Particulate Matter] which results in increased expression of FAM167A mRNA (PMID 38156290)
- [Air Pollutants results in increased abundance of Particulate Matter] which results in decreased expression of FAM168A mRNA (PMID 37586242)
- [Air Pollutants results in increased abundance of Particulate Matter analog] which results in increased expression of FAM169A mRNA (PMID 38156290)
- [Air Pollutants results in increased abundance of Particulate Matter] which results in increased expression of FAM169A mRNA (PMID 38156290)
- [Air Pollutants results in increased abundance of Particulate Matter] which results in decreased expression of FAM171A1 mRNA (PMID 37586242)
- [Air Pollutants results in increased abundance of Particulate Matter] which results in increased expression of FAM171A2 mRNA (PMID 37586242)
- [Smoke results in increased abundance of Air Pollutants] which results in decreased expression of FAM171B mRNA (PMID 38245732)
- [Air Pollutants results in increased abundance of Ozone] which affects the expression of FAM174A mRNA (PMID 35430440)
- [Air Pollutants results in increased abundance of Particulate Matter] which results in decreased expression of FAM174A mRNA (PMID 37586242)
- [Smoke results in increased abundance of Air Pollutants] which results in increased expression of FAM174A mRNA (PMID 38245732)
- [Air Pollutants results in increased abundance of Particulate Matter] which results in decreased expression of FAM177A1 mRNA (PMID 37586242)
- [Smoke results in increased abundance of Air Pollutants] which results in increased expression of FAM187A mRNA (PMID 38245732)
- [Air Pollutants results in increased abundance of [Acrolein co-treated with methacrylaldehyde co-treated with alpha-pinene co-treated with Ozone]] which results in increased expression of FAM193A mRNA (PMID 32699268)
- [Air Pollutants results in increased abundance of Ozone] which affects the expression of FAM193B mRNA (PMID 35430440)
- [Air Pollutants results in increased abundance of Ozone] which affects the expression of FAM200B mRNA (PMID 35430440)
- [Air Pollutants results in increased abundance of Particulate Matter] which results in decreased expression of FAM200B mRNA (PMID 37586242)
- [Air Pollutants results in increased abundance of Particulate Matter] which results in decreased expression of FAM200C mRNA (PMID 37586242)
- [Air Pollutants results in increased abundance of Particulate Matter] which results in decreased expression of FAM204A mRNA (PMID 37586242)
- [Air Pollutants results in increased abundance of Particulate Matter] which results in decreased expression of FAM210A mRNA (PMID 37586242)
- [Air Pollutants results in increased abundance of Particulate Matter] which results in decreased expression of FAM210B mRNA (PMID 37586242)
- [Air Pollutants results in increased abundance of Particulate Matter] which results in increased expression of FAM210B mRNA (PMID 38200189)
- [Air Pollutants results in increased abundance of Ozone] which affects the expression of FAM214A mRNA (PMID 35430440)
- [Air Pollutants results in increased abundance of Particulate Matter] which results in increased expression of FAM215A mRNA (PMID 37586242)
- [Air Pollutants results in increased abundance of [Acrolein co-treated with methacrylaldehyde co-treated with alpha-pinene co-treated with Ozone]] which results in increased oxidation of FAM216A mRNA (PMID 32699268)
- [Air Pollutants results in increased abundance of Particulate Matter] which results in decreased expression of FAM216A mRNA (PMID 37586242)
- [Smoke results in increased abundance of Air Pollutants] which results in increased expression of FAM216A mRNA (PMID 38245732)
- [Smoke results in increased abundance of Air Pollutants] which results in increased expression of FAM216B mRNA (PMID 38245732)
- [Air Pollutants results in increased abundance of Particulate Matter] which results in decreased expression of FAM217B mRNA (PMID 37586242)
- [Air Pollutants results in increased abundance of Particulate Matter analog] which results in increased expression of FAM219A mRNA (PMID 38156290)
- [Air Pollutants results in increased abundance of Particulate Matter] which results in increased expression of FAM219A mRNA (PMID 38156290)
- [Air Pollutants results in increased abundance of Ozone] which affects the expression of FAM220A mRNA (PMID 35430440)
- [Air Pollutants results in increased abundance of Particulate Matter] which results in decreased expression of FAM220A mRNA (PMID 37586242)
- [Air Pollutants results in increased abundance of Particulate Matter analog] which results in increased expression of FAM221A mRNA (PMID 38156290)
- [Air Pollutants results in increased abundance of Particulate Matter] which results in increased expression of FAM221A mRNA (PMID 38156290)
- [Air Pollutants results in increased abundance of Particulate Matter] which results in increased expression of FAM222A-AS1 mRNA (PMID 37586242)
- [Smoke results in increased abundance of Air Pollutants] which results in increased expression of FAM227A mRNA (PMID 38245732)
- [Air Pollutants results in increased abundance of Particulate Matter] which results in decreased expression of FAM228B mRNA (PMID 37586242)
- [Air Pollutants results in increased abundance of Particulate Matter] which results in increased expression of FAM228B mRNA (PMID 38156290)
- [Smoke results in increased abundance of Air Pollutants] which results in increased expression of FAM229B mRNA (PMID 38245732)
- [Air Pollutants results in increased abundance of Particulate Matter] which results in increased expression of FAM238B mRNA (PMID 37586242)
- [Air Pollutants results in increased abundance of Particulate Matter] which results in increased expression of FAM238C mRNA (PMID 37586242)
- [Air Pollutants results in increased abundance of Particulate Matter analog] which results in increased expression of FAM241A mRNA (PMID 38156290)
- [Air Pollutants results in increased abundance of Particulate Matter] which results in decreased expression of FAM241A mRNA (PMID 37586242)
- [Air Pollutants results in increased abundance of Particulate Matter] which results in increased expression of FAM241B mRNA (PMID 38156290)
- [Air Pollutants results in increased abundance of Particulate Matter analog] which results in increased expression of FAM24B mRNA (PMID 38156290)
- [Air Pollutants results in increased abundance of Particulate Matter] which results in increased expression of FAM24B mRNA (PMID 38156290)
- [Smoke results in increased abundance of Air Pollutants] which results in increased expression of FAM27C mRNA (PMID 38245732)
- [Smoke results in increased abundance of Air Pollutants] which results in decreased expression of FAM3C mRNA (PMID 38245732)
- [Air Pollutants results in increased abundance of Particulate Matter] which results in decreased expression of FAM43A mRNA (PMID 38156290)
- [[Coal results in increased abundance of Smoke] which results in increased abundance of Air Pollutants] which results in increased expression of FAM47E mRNA (PMID 26468118)
- [Smoke results in increased abundance of Air Pollutants] which results in increased expression of FAM47E mRNA (PMID 38245732)
- [Air Pollutants results in increased abundance of [Acrolein co-treated with methacrylaldehyde co-treated with alpha-pinene co-treated with Ozone]] which results in decreased expression of FAM47E-STBD1 mRNA (PMID 32699268)
- [Air Pollutants results in increased abundance of Ozone] which affects the expression of FAM47E-STBD1 mRNA (PMID 35430440)
- [Air Pollutants results in increased abundance of Particulate Matter] which results in decreased expression of FAM50A mRNA (PMID 37586242)
- [Air Pollutants results in increased abundance of [Acrolein co-treated with methacrylaldehyde co-treated with alpha-pinene co-treated with Ozone]] which results in increased expression of FAM50B mRNA (PMID 32699268)
- [Air Pollutants results in increased abundance of Particulate Matter] which affects the methylation of FAM50B gene (PMID 30055357)
- [Air Pollutants results in increased abundance of Ozone] which affects the methylation of FAM53A gene (PMID 35835166)
- [Air Pollutants results in increased abundance of [Acrolein co-treated with methacrylaldehyde co-treated with alpha-pinene co-treated with Ozone]] which results in increased expression of FAM53B mRNA (PMID 32699268)
- [Air Pollutants results in increased abundance of Particulate Matter] which results in increased expression of FAM53B mRNA (PMID 37586242)
- [Air Pollutants results in increased abundance of Ozone] which affects the expression of FAM53C mRNA (PMID 35430440)
- [Air Pollutants results in increased abundance of Particulate Matter] which results in decreased expression of FAM53C mRNA (PMID 37586242)
- [Smoke results in increased abundance of Air Pollutants] which results in increased expression of FAM81A mRNA (PMID 38245732)
- [Smoke results in increased abundance of Air Pollutants] which results in increased expression of FAM81B mRNA (PMID 38245732)
- [Smoke results in increased abundance of Air Pollutants] which results in decreased expression of FAM83B mRNA (PMID 38245732)
- [Air Pollutants results in increased abundance of Particulate Matter] which results in decreased expression of FAM83D mRNA (PMID 37586242, 38156290)
- [Smoke results in increased abundance of Air Pollutants] which results in increased expression of FAM83D mRNA (PMID 38245732)
- [Air Pollutants results in increased abundance of Particulate Matter] which results in increased expression of FAM83E mRNA (PMID 37586242)
- [Air Pollutants results in increased abundance of Particulate Matter] which results in increased expression of FAM83G mRNA (PMID 38156290)
- [Air Pollutants results in increased abundance of Particulate Matter] which results in increased expression of FAM83H mRNA (PMID 37586242)
- [Smoke results in increased abundance of Air Pollutants] which results in increased expression of FAM86B1 mRNA (PMID 38245732)
- [Air Pollutants results in increased abundance of Particulate Matter] which results in increased expression of FAM86B3P mRNA (PMID 38156290)
- [Smoke results in increased abundance of Air Pollutants] which results in decreased expression of FAM88F mRNA (PMID 38245732)
- [Air Pollutants results in increased abundance of Particulate Matter analog] which results in increased expression of FAM89A mRNA (PMID 38156290)
- [Air Pollutants results in increased abundance of Particulate Matter] which results in increased expression of FAM89A mRNA (PMID 38156290)
- [Air Pollutants results in increased abundance of Particulate Matter] which results in decreased expression of FAM8A1 mRNA (PMID 37586242)
- [Smoke results in increased abundance of Air Pollutants] which results in decreased expression of FAM91A1 mRNA (PMID 38245732)
- [Air Pollutants results in increased abundance of Ozone] which affects the expression of FAM98B mRNA (PMID 35430440)
- [Air Pollutants results in increased abundance of Particulate Matter] which results in decreased expression of FAM98B mRNA (PMID 37586242)
- [Air Pollutants results in increased abundance of [Acrolein co-treated with methacrylaldehyde co-treated with alpha-pinene co-treated with Ozone]] which results in increased oxidation of FANCD2 mRNA (PMID 32699268)
- [Air Pollutants results in increased abundance of Ozone] which affects the expression of FANCF mRNA (PMID 35430440)
- [Air Pollutants results in increased abundance of Particulate Matter] which results in decreased expression of FANCL mRNA (PMID 37586242)
- [Smoke results in increased abundance of Air Pollutants] which results in increased expression of FANCM mRNA (PMID 38245732)
- [Smoke results in increased abundance of Air Pollutants] which results in increased expression of FANK1 mRNA (PMID 38245732)
- [Air Pollutants results in increased abundance of Particulate Matter] which results in decreased expression of FAP mRNA (PMID 37586242, 38156290)
- [Air Pollutants results in increased abundance of Particulate Matter] which results in decreased expression of FAR1 mRNA (PMID 37586242)
- [Air Pollutants results in increased abundance of Particulate Matter] which results in increased expression of FAR2 mRNA (PMID 38156290)
- [Air Pollutants results in increased abundance of Particulate Matter] which results in increased expression of FAR2P2 mRNA (PMID 37586242)
- [Air Pollutants results in increased abundance of Ozone] which affects the expression of FARS2 mRNA (PMID 35430440)
- [Air Pollutants results in increased abundance of [Acrolein co-treated with methacrylaldehyde co-treated with alpha-pinene co-treated with Ozone]] which results in increased oxidation of FARSA mRNA (PMID 32699268)
- [Smoke results in increased abundance of Air Pollutants] which results in increased expression of FARSA mRNA (PMID 38245732)
- [Air Pollutants results in increased abundance of [Acrolein co-treated with methacrylaldehyde co-treated with alpha-pinene co-treated with Ozone]] which results in increased expression of FAS mRNA (PMID 32699268)
- [Air Pollutants results in increased abundance of Particulate Matter] which results in decreased expression of FAS mRNA (PMID 26298100, 37586242)
- [Air Pollutants results in increased abundance of [Acrolein co-treated with methacrylaldehyde co-treated with alpha-pinene co-treated with Ozone]] which results in increased expression of FASN mRNA (PMID 32699268)
- [Air Pollutants results in increased abundance of Particulate Matter analog] which results in decreased expression of FASN mRNA (PMID 38156290)
